# Hepatitis, Toxic
Organism: Homo sapiens
Source: DisGeNet, disease

Members (197):
1. ABCB1, ABCC1, ABCC2, ADAM8, ADIPOQ, AHR, AIFM1, ALB, ALDOB, AMBP, ANXA2, APOA1, APOE, APOH, ARG1, ARNT, ATG5, ATOH8, ATP6V1D, BAX, BDH1, BTD, C3, CADPS2, CAT, CCDC80, CCL2, CCR2, CDC25B, CDS1, CELA1, CHRM3, CLU, COL14A1, COL3A1, CP, CSF3, CTNNB1, CTSE, CXCL1, CXCL10, CYP1A2, CYP2A6, CYP2B6, CYP2C19, CYP2C9, CYP2E1, CYP3A4, CYP8B1, DGAT2
2. DHFR, DHRS7, DNAJB9, DNAJC12, DSC2, ECHDC1, EDEM1, EIF2AK1, ENO1, EPHX1, ERLEC1, F2RL3, FADS1, FADS2, FASN, FCMR, FGA, FLT1, FMO3, GADD45A, GC, GCLC, GGH, GOT1, GPT, GSN, GSR, GSTM1, GSTM2, GSTM3, GSTM4, GSTP1, GSTT1, HACL1, HADHA, HAO2, HAVCR1, HLA-A, HLA-B, HLA-DQB1, HLA-DRB1, HMGB1, HMOX1, HPD, HPX, HRH2, IFNA2, IFNG, IGF1, IL11
3. IL17A, IL18, IL1A, IL1B, IL1R2, IL22, IL4, IL6, ITPR1, KNG1, KRT18, LBP, LCN2, LGALS3, LRAT, LTF, MAP1LC3B, MAP3K5, MDH1, MED1, MIR17HG, MIR22HG, MMP2, MST1R, MTHFR, NAT2, NFE2L2, NFXL1, NOX4, NR1H3, NR1H4, NR1I2, NR1I3, NREP, PAN2, PCOLCE, PCYT1A, PDK4, PEX11A, PLAT, PLG, PNP, POLG, PON1, PPARA, PPTC7, PRKDC, PTF1A, PTGS2, PZP
4. RBP1, RDH13, REEP5, RGN, RIPK3, S100A11, SELENBP1, SERPINA6, SERPING1, SESN2, SGF29, SLC10A7, SLC13A4, SLC22A8, SLC25A29, SLPI, SNX18, SOD1, SOD2, SOD3, SORD, SORL1, SPIN2A, SPP1, SRP72, SULT1C3, SULT1E1, SULT2B1, TAGLN2, TALDO1, TBXA2R, TCTN1, TF, TGFBR1, TMED7, TMEM117, TMEM164, TMEM38B, TNF, TTR, UBA5, UGT1A9, UNC93B1, VIM, VWF, WASL, ZDHHC23